Ortholog: ghrelin
KEGG ortholog K05254
Symbol: GHRL

[Pathways]
cAMP signaling pathway (map04024)
Neuroactive ligand-receptor interaction (map04080)
Hormone signaling (map04081)
map04900 (map04900)
Growth hormone synthesis, secretion and action (map04935)

[Diseases]
Genetic obesity (H02106)

[Functional classification]
KEGG Orthology (KO) > Brite Hierarchies > Protein families: signaling and cellular processes > Cytokines and neuropeptides
Cytokines and neuropeptides > Neuropeptides > GPCR binding

[Genes in model organisms]
Homo sapiens (human): GHRL
Mus musculus (house mouse): Ghrl
Rattus norvegicus (rat): Ghrl
Danio rerio (zebrafish): ghrl

[Cross-references]
GO: 0031768

[References]
Kojima M et al. Ghrelin: discovery of the natural endogenous ligand for the growth hormone secretagogue receptor. Trends Endocrinol Metab 12:118-22 (2001) doi:10.1016/S1043-2760(00)00362-3
